MT-ND6: innate immunity interactions
Curated in InnateDB. Organism: Homo sapiens.

MT-ND6 interacts with NDUFS3 (physical association). anti tag coimmunoprecipitation, lymphocyte, chronic myeloid leukemia cell, PMID 18485875; affinity chromatography technology, PMID 18485875